Caption: HIV infection causes the persistent activation and immune dysfunction. Effective healing is usually characterized by a dominant T helper 1 response, whereas a shift of the balance towards T helper 2 cells leads to chronic inflammation, which can eventually result in fibrosis. There are two types of macrophage activation, i.e., M1 based on the T helper 1-type response, and M2 that is based on the T helper 2-type response. The shift to T helper 2 cells, M2 responses, and platelet activation with HIV is involved in fibrotic pathway activation. HIV: human immunodeficiency virus, IFN-γ: interferon-γ, IL: interleukin, PDGF: platelet-derived growth factor, Th: T helper, TGF-β: transforming growth factor-β, TF: tissue factor.
Paper: HIV-Related Myocardial Fibrosis: Inflammatory Hypothesis and Crucial Role of Immune Cells Dysregulation. Eman Teer, et al. Cells. 2022 Sep;11(18):2825. PMC9496784, F2
Pathway figure: HIV-Related Myocardial Fibrosis: Inflammatory Hypothesis and Crucial Role of Immune Cells Dysregulation
